Automatic matches of the figure's words to Homo sapiens gene names (unchecked): ITK, SLC22A3, STING1, SPINK5, NFKB1, CXCL8, EPHB2, MAPK1, MAPK3, MAP2K7, MAP2K1, MAP2K2

Caption: NETs play an important role in the crosstalk between neutrophils and pancreatic cancer cells. A schematic representation illustrating the stimulation of the STING pathway by NETs in pancreatic cancer cells, leading to the secretion of IL-8. IL-8 subsequently enhances neutrophil chemotaxis and promotes NETs formation, ultimately establishing a vicious cycle
Paper: Neutrophil Extracellular Traps Promote Pancreatic Cancer Progression via the STING Pathway. Mengdi Qu, et al. Gastroenterol Res Pract. 2025;2025(NA). PMC11882324, F6
Pathway figure: NETs play an important role in the crosstalk between neutrophils and pancreatic cancer cells
